HIEC-CoA hydrolase
KEGG ortholog K28227
Symbol: scdY, echA20
EC: 4.1.-.-

[Reactions catalysed]
(7aS)-7a-Methyl-1,5-dioxo-2,3,5,6,7,7a-hexahydro-1H-indene-4-carboxyl-CoA + H2O <=> (3R)-2-(2-carboxyethyl)-3-methyl-6-oxocyclohex-1-ene-1-carboxyl-CoA (R13481)

[Pathways]
Steroid degradation (map00984)
Microbial metabolism in diverse environments (map01120)

[Genes in model organisms]
Mycobacterium tuberculosis H37Rv: echA20

[Cross-references]
COG: COG1024

[References]
Horinouchi M et al. Gene encoding the hydrolase for the product of the meta-cleavage reaction in testosterone degradation by Comamonas testosteroni. Appl Environ Microbiol 69:2139-52 (2003) PMID:12676694
Horinouchi M et al. Steroid Degradation in Comamonas testosteroni TA441: Identification of  Metabolites and the Genes Involved in the Reactions Necessary before D-Ring  Cleavage. Appl Environ Microbiol 84 (2018) doi:10.1128/AEM.01324-18
Crowe AM et al. Catabolism of the Last Two Steroid Rings in Mycobacterium tuberculosis and Other  Bacteria. mBio 8 (2017) doi:10.1128/mBio.00321-17
